Pantothenic Acid
Salmo salar, Comparative Toxicogenomics Database, MeSH D010205

Effects on cell and tissue processes:
- [Dichlorodiphenyl Dichloroethylene affects pantothenate metabolic process] which results in decreased abundance of Pantothenic Acid, in Hepatocytes, Cells, Cultured (PMID 29148584)
